MIBiG BGC0000688: copalyl diphosphate

Organism: Diaporthe amygdali (NCBI taxon 1214568)
Biosynthetic class: terpene
Locus: AB254160.1
Annotation: completeness unknown, quality questionable.

Compounds
- copalyl diphosphate: C20H36O7P2, 450.1936 Da; SMILES C/C(=C\COP(=O)(O)OP(=O)(O)O)/CC[C@H]1C(=C)CC[C@@H]2[C@@]1(CCCC2(C)C)C; database ids pubchem:5281990

Genes, in cluster order
- ctg1_orf000000 (82 aa, + strand). predicted role: biosynthetic, additional; domains p450
- ctg1_orf00001 (77 aa, + strand)
- ctg1_orf0002 (459 aa, - strand). predicted role: transport
- ctg1_orf003 (325 aa, + strand). predicted role: biosynthetic; domains fung_ggpps
- ctg1_orforf04 (236 aa, - strand). predicted role: biosynthetic, additional; domains p450
- ctg1_orf5 (1163 aa, + strand)
- ctg1_orf6 (7 aa, - strand)

References: PMID 18391465